Left side:
- 1-O-alkylglycerol [1(3)-O-alkylglycerol]: CHEBI:77997; formula C3H7O3R, charge 0; SMILES *OCC(O)CO
- a 1,2-diacyl-sn-glycero-3-phosphocholine [1,2-diacyl-sn-glycero-3-phosphocholine]: CHEBI:57643; formula C10H18NO8PR2, charge 0; SMILES [1*]C(=O)OC[C@H](COP(=O)([O-])OCC[N+](C)(C)C)OC([2*])=O
Right side:
- 1-O-alkyl-3-acylglycerol [1-alkyl-3-acylglycerol]: CHEBI:76225; formula C4H6O4R2, charge 0; SMILES *OCC(O)COC(*)=O
- a 2-acyl-sn-glycero-3-phosphocholine [2-acyl-sn-glycero-3-phosphocholine]: CHEBI:57875; formula C9H19NO7PR, charge 0; SMILES [1*]C(=O)O[C@H](CO)COP(=O)([O-])OCC[N+](C)(C)C
Reaction SMILES (left to right): *OCC(O)CO.[1*]C(=O)OC[C@]([H])(COP(=O)([O-])OCC[N+](C)(C)C)OC([2*])=O>>*OCC(O)COC(*)=O.[1*]C(=O)O[C@H](CO)COP(=O)([O-])OCC[N+](C)(C)C
Status: preliminary, chemically balanced.

Enzymes curated in Swiss-Prot (5 proteins, 5 organisms):
- Bos taurus (Bovine): PLA2G15, Lysosomal phospholipase A and acyltransferase (Q8WMP9; physiological direction left-to-right; by similarity)
- Canis lupus familiaris (Dog) (Canis familiaris): PLA2G15, Lysosomal phospholipase A and acyltransferase (Q6XPZ3; physiological direction left-to-right; by similarity)
- Homo sapiens (Human): PLA2G15, Lysosomal phospholipase A and acyltransferase (Q8NCC3; physiological direction left-to-right; by similarity)
- Mus musculus (Mouse): Pla2g15, Lysosomal phospholipase A and acyltransferase (Q8VEB4; physiological direction left-to-right; curator inference; PMID:17626977)
- Rattus norvegicus (Rat): Pla2g15, Lysosomal phospholipase A and acyltransferase (Q675A5; physiological direction left-to-right; by similarity)

Literature: PMID:16837646, PMID:17626977

These participants make up RHEA:78043: 1-O-alkylglycerol + a 1,2-diacyl-sn-glycero-3-phosphocholine = 1-O-alkyl-3-acylglycerol + a 2-acyl-sn-glycero-3-phosphocholine
Specific form of: 1-O-alkylglycerol + a 1,2-diacyl-sn-glycero-3-phosphocholine = 1-O-alkyl-3-acylglycerol + a monoacyl-sn-glycero-3-phosphocholine (RHEA:44472)
